Pyruvate fermentation to lactate in Fundulus parvipinnis (California killifish)

Class: Fermentation

Sub-pathway: (S)-lactate from pyruvate
Step 1 of 1: L-lactate dehydrogenase B chain, gene ldhb, UniProt P42122, EC 1.1.1.27
  (S)-lactate + NAD(+) <=> pyruvate + NADH + H(+) [RHEA:23444]
  Location: Cytoplasm
  Evidence for the pathway: by similarity
